Molecular mechanisms of Biyu decoction as treatment for psoriasis: A network pharmacology and molecular docking study
Molecular mechanisms of Biyu decoction as treatment for psoriasis: A network pharmacology and molecular docking study. Zi Wang, et al. World J Clin Cases. 2022 Jul 26;10(21):7224-7241. PMC9353920, F6

Pathway analysis of Biyu decoction-psoriasis intersection genes. A: Pathway analysis of Th17 cell differentiation; B: Tumor necrosis factor signaling pathway potential target genes. PSO: Psoriasis; BYT: Biyu decoction; TNF: Tumor necrosis factor.

Candidate Homo sapiens genes, from OCR of the figure and alias matching: APC, TNF, AHR, IL21R, TRAF2, TRAF3, IL23R, CD4, LAT, IFNR, DAO, FADD, STAT6, CASP10, IRF4, GATA3, FOXP3, INA, RORA, SON, MMP14, EDN1, TRAF1, LIF, SOCS3
